Pathway: CMP-3-deoxy-D-manno-octulosonate biosynthesis
Organism: Pseudomonas aeruginosa (strain LESB58)

Class: Nucleotide-sugar biosynthesis

Sub-pathway: CMP-3-deoxy-D-manno-octulosonate from 3-deoxy-D-manno-octulosonate and CTP
Step 1 of 1: 3-deoxy-manno-octulosonate cytidylyltransferase, gene kdsB (PLES_20831), UniProt B7V149, EC 2.7.7.38
  3-deoxy-alpha-D-manno-oct-2-ulosonate + CTP = CMP-3-deoxy-beta-D-manno-octulosonate + diphosphate [RHEA:23448]
  Location: Cytoplasm
  Evidence for the pathway: by sequence model
